Pathway figure: Druggable proteome across five classic cancer pathways
Paper: Personal Mutanomes Meet Modern Oncology Drug Discovery and Precision Health. Feixiong Cheng, et al. Pharmacol Rev. 2019 Jan;71(1):1-19. PMC6294046, F4
Automatic matches of the figure's words to Homo sapiens gene names (unchecked): KIT, EGFR, ALK, NRAS, HRAS, KRAS, PIK3CA, IDH1, IDH2, PTEN, BRAF, AKT1, MTOR, ESR1, AR, EGF

Caption: Structural landscape of druggable proteome in oncology drug discovery. In total, 18 selected cancer genes with well-annotated driver mutations and available protein three-dimensional structures across five classic cancer pathways were illustrated: 1) PI3K/AKT/PTEN pathway, 2) EGF/EGFR signaling, 3) RAS pathway, 4) cell metabolism pathways, and 5) hormone (estrogen/androgen) pathways. Cancer driver mutations were collected from My Cancer Genome (https://www.mycancergenome.org/). Protein structures were collected from PDB database (http://www.rcsb.org/pdb/home/home.do).
